D-ribose degradation in Escherichia fergusonii (strain ATCC 35469 / DSM 13698 / CCUG 18766 / IAM 14443 / JCM 21226 / LMG 7866 / NBRC 102419 / NCTC 12128 / CDC 0568-73)

Class: Carbohydrate metabolism

Sub-pathway: D-ribose 5-phosphate from beta-D-ribopyranose
Step 1 of 2: D-ribose pyranase, gene rbsD (EFER_4047), UniProt B7LK93, EC 5.4.99.62
  beta-D-ribopyranose = beta-D-ribofuranose [RHEA:25432]
  Location: Cytoplasm
  Evidence for the pathway: by sequence model
